son of sevenless
KEGG ortholog K03099
Symbol: SOS

Pathways
* EGFR tyrosine kinase inhibitor resistance (map01521)
* Endocrine resistance (map01522)
* MAPK signaling pathway (map04010)
* ErbB signaling pathway (map04012)
* MAPK signaling pathway - fly (map04013)
* Ras signaling pathway (map04014)
* Chemokine signaling pathway (map04062)
* FoxO signaling pathway (map04068)
* Phospholipase D signaling pathway (map04072)
* mTOR signaling pathway (map04150)
* PI3K-Akt signaling pathway (map04151)
* Dorso-ventral axis formation (map04320)
* Focal adhesion (map04510)
* Gap junction (map04540)
* JAK-STAT signaling pathway (map04630)
* Natural killer cell mediated cytotoxicity (map04650)
* T cell receptor signaling pathway (map04660)
* B cell receptor signaling pathway (map04662)
* Fc epsilon RI signaling pathway (map04664)
* Thermogenesis (map04714)
* Neurotrophin signaling pathway (map04722)
* Regulation of actin cytoskeleton (map04810)
* Insulin signaling pathway (map04910)
* GnRH signaling pathway (map04912)
* Estrogen signaling pathway (map04915)
* Prolactin signaling pathway (map04917)
* Relaxin signaling pathway (map04926)
* Growth hormone synthesis, secretion and action (map04935)
* Alcoholism (map05034)
* Hepatitis C (map05160)
* Hepatitis B (map05161)
* Human cytomegalovirus infection (map05163)
* Human papillomavirus infection (map05165)
* Pathways in cancer (map05200)
* Proteoglycans in cancer (map05205)
* MicroRNAs in cancer (map05206)
* Chemical carcinogenesis - receptor activation (map05207)
* Chemical carcinogenesis - reactive oxygen species (map05208)
* Colorectal cancer (map05210)
* Renal cell carcinoma (map05211)
* Endometrial cancer (map05213)
* Glioma (map05214)
* Prostate cancer (map05215)
* Chronic myeloid leukemia (map05220)
* Acute myeloid leukemia (map05221)
* Non-small cell lung cancer (map05223)
* Breast cancer (map05224)
* Hepatocellular carcinoma (map05225)
* Gastric cancer (map05226)
* Choline metabolism in cancer (map05231)

Diseases
* Noonan syndrome and related disorders (H00523)
* Hereditary gingival fibromatosis (H01250)
* Noonan syndrome (H01738)

Genes in model organisms
* Homo sapiens (human): SOS1, SOS2
* Mus musculus (house mouse): Sos1, Sos2
* Drosophila melanogaster (fruit fly): Sos
* Caenorhabditis elegans (nematode): sos-1
* Saccharomyces cerevisiae (budding yeast): CDC25
* Rattus norvegicus (rat): Sos1, Sos2
* Danio rerio (zebrafish): sos1, sos2
* Schizosaccharomyces pombe (fission yeast): efc25

References
* Chardin P et al. Human Sos1: a guanine nucleotide exchange factor for Ras that binds to GRB2. Science 260:1338-43 (1993) PMID:8493579
